acyl phosphatidylglycerol octadecanoyl (cpd15407) in ModelSEED biochemistry

formula C60H116O11P, charge -1, mass 1043.0

BiGG apg180

Formed in:
- 2-Acyl-sn-glycero-3-phosphoethanolamine (n-C18:0) + Phosphatidylglycerol dioctadecanoyl <=> Glycerophosphoethanolamine + acyl phosphatidylglycerol octadecanoyl (rxn08829)
- 2-Acyl-sn-glycero-3-phosphoglycerol octadecanoyl + Phosphatidylglycerol dioctadecanoyl <=> Glycerophosphoglycerol + acyl phosphatidylglycerol octadecanoyl (rxn08836)